Curated chemical-gene interactions, Comparative Toxicogenomics Database
Organism: Rattus norvegicus

Interactions in context:
- [the compound binds to and results in decreased activity of SIGMAR1 protein] inhibits the reaction [1-(3-(4-(3-chlorophenyl)-1-piperazinyl)propyl)-3,4-dihydro-5-methoxy-2(1H)-quinolinone results in increased secretion of Acetylcholine] (PMID 11907181)

Compound: N,N-dipropyl-2-(4-methoxy-3-(2-phenylethoxy)phenyl)ethylamine monohydrochloride (MeSH C083832)
